Pathway figure: The PI 3-kinase pathway by RNAi
Paper: Functional studies of the PI(3)-kinase signalling pathway employing synthetic and expressed siRNA. Frank Czauderna, et al. Nucleic Acids Res. 2003 Jan 15;31(2):670-682. PMC140507, Figure 1
Text mining of the figure suggests these Homo sapiens genes: PTEN, AKT1, PDK1, AKT2

Caption: Modulation of the PI 3-kinase pathway by RNAi. A schematic representation of growth factor-induced activation of the PI 3-kinase pathway is shown. Growth factor stimulation of cells leads to activation of their cognate receptors at the cell membrane, which in turn associate with and activate intracellular signalling molecules such as PI 3-kinase. PTEN interferes with PI 3-kinase-mediated downstream responses and ensures that activation of the pathway occurs in a transient manner. Three known potential downstream effectors including Akt, PDK and JNK are indicated. RNA-mediated gene silencing was attempted for five components of the PI 3-kinase pathway, the PI 3-kinase catalytic subunits p110α, p110β, the downstream kinases Akt1 and Akt2 and the phosphatase PTEN.
